Curated chemical-gene interactions, Comparative Toxicogenomics Database
Organism: Mus musculus

The compound results in decreased activity of protein:
- Cnr1 (PMID 27927913)

The compound results in increased activity of protein:
- Cnr2 (PMID 27927913)

Interactions in context:
- CNR1 protein affects the susceptibility to the compound (PMID 28592614)

Effects on cell and tissue processes:
- the compound inhibits the reaction [Freund's Adjuvant results in increased behavioral response to pain], in Foot (PMID 28592614)
- CNR1 protein affects the reaction [the compound inhibits the reaction [Freund's Adjuvant results in increased behavioral response to pain]], in Foot (PMID 28592614)
- Rimonabant inhibits the reaction [the compound inhibits the reaction [Freund's Adjuvant results in increased behavioral response to pain]], in Foot (PMID 28592614)
- the compound results in decreased cellular response to electrical stimulus, in Hippocampus, Neurons, Cells, Cultured (PMID 27927913)
- [the compound results in decreased cellular response to electrical stimulus] which results in increased evoked excitatory postsynaptic potential, in Hippocampus, Neurons, Cells, Cultured (PMID 27927913)
- the compound inhibits the reaction [3-(2-hydroxy-4-(1,1-dimethylheptyl)phenyl)-4-(3-hydroxypropyl)cyclohexanol results in increased desensitization of G protein-coupled receptor signaling pathway by arrestin], in CHO Cells (PMID 27927913)
- the compound inhibits the reaction [[3-(2-hydroxy-4-(1,1-dimethylheptyl)phenyl)-4-(3-hydroxypropyl)cyclohexanol results in increased desensitization of G protein-coupled receptor signaling pathway by arrestin] which results in decreased activity of CNR1 protein], in CHO Cells (PMID 27927913)

Compound: 1-(2,3-dichlorobenzoyl)-5-methoxy-2-methyl-(2-(mopholin-4-yl)ethyl)-1H-indole (MeSH C463040)
